Sodium azide (cpd30674) in ModelSEED biochemistry

Synonyms: N3Na

MetaCyc CPD-23697

Formed in:
- Sodium azide [inside] <=> Sodium azide [outside] (rxn39236)